Doxorubicin-Induced Cardiotoxicity May Be Alleviated by Bone Marrow Mesenchymal Stem Cell-Derived Exosomal lncRNA via Inhibiting Inflammation
Doxorubicin-Induced Cardiotoxicity May Be Alleviated by Bone Marrow Mesenchymal Stem Cell-Derived Exosomal lncRNA via Inhibiting Inflammation. Chao Tian, et al. J Inflamm Res. 2022;15:4467-4486. PMC9365022, F5

The crucial signaling pathways. (A) The chemokine signaling pathway. (B) The cellular senescence signaling pathway. (C) The mTOR signaling pathway. (D) The p53 signaling pathway.

Automatic matches of the figure's words to Homo sapiens gene names (unchecked): SHE, NEB, LIPI, HLA-H, ATM, TRA, PERP, GLA
Automatic matches of the figure's words to Mus musculus gene names (unchecked): tor, She, Neb, Lipi, Atm, gs, Gs, cy, Perp, Gla
